Pathway figure: Model describing ethanol stimulation of the AlgU regulon and trehalose production
Paper: Ethanol Stimulates Trehalose Production through a SpoT-DksA-AlgU-Dependent Pathway in Pseudomonas aeruginosa. Colleen E. Harty, et al. J Bacteriol. 2019 Jun 15;201(12):e00794-18. PMC6531624, F9

Caption: Model describing ethanol stimulation of the AlgU regulon and trehalose production. Our data support a model in which cell density and growth signals determine the cell’s response to ethanol. The colors of the text are reflected in the schematic of the transcriptional-regulatory complex.
